Type: protein
Organism: Homo sapiens

Targets:
- [this protein] up-regulates SMAD7 by binding. PMID 16027725
- [this protein] stabilizes TGFBR1 by binding. PMID 17052192
- [this protein] is a component of INO80 complex (complex). PMID 25016522
- [this protein] up-regulates SMAD2 by deubiquitination. PMID 16027725
- [this protein] up-regulates the activity of SMAD2 by deubiquitination. PMID 16027725
- [this protein] up-regulates the activity of SMAD3 by deubiquitination. PMID 16027725

Regulator: UCHL5
Identifier: Q9Y5K5
Protein name: Ubiquitin carboxyl-terminal hydrolase isozyme L5